Text mining of the figure suggests these Homo sapiens genes: KEAP1, CASP4, MAF, CASP9, CASP5, CASP12, CASP14, CASP8, CASP7, CASP3, CASP6, CASP10, CASP1, CASP2

Caption: Schematic representation of major pathways involved in motor neuron death. The Nrf2/ARE signaling pathway is a potential target for blocking multiple death pathways. Green arrows represent neuroprotective pathways, and black arrows point to known neuronal death pathways containing potential cellular targets for antioxidant and anti-inflammatory agents.
Paper: Nrf2/ARE Signaling Pathway: Key Mediator in Oxidative Stress and Potential Therapeutic Target in ALS. Susanne Petri, et al. Neurol Res Int. 2012;2012:878030. PMC3461296, F2
Pathway figure: Major pathways involved in motor neuron death
